Inward rectifier potassium channel 16 (gene KCNJ16, UniProt Q9NPI9, HMDBP08740, locus 17q24.3); also called Inward rectifier K(+) channel Kir5.1, Potassium channel, inwardly rectifying subfamily J member 16

Organism: Homo sapiens
Location: Membrane; Multi-pass membrane protein
General function: Involved in inward rectifier potassium channel activity
Specific function: Inward rectifier potassium channels are characterized by a greater tendency to allow potassium to flow into the cell rather than out of it. Their voltage dependence is regulated by the concentration of extracellular potassium; as external potassium is raised, the voltage range of the channel opening shifts to more positive voltages. The inward rectification is mainly due to the blockage of outward current by internal magnesium. KCNJ16 may be involved in the regulation of fluid and pH balance
Domains: IRK (PF01007)

Associated metabolites
Magnesium

Gene Ontology
Component: membrane; cell part
Function: ion transmembrane transporter activity; inward rectifier potassium channel activity; voltage-gated potassium channel activity; potassium channel activity; cation channel activity; ion channel activity; substrate-specific transmembrane transporter activity; transmembrane transporter activity; transporter activity
Process: cation transport; ion transport; transport; monovalent inorganic cation transport; potassium ion transport; establishment of localization

References
PMID 11240146, PMID 11060447